Characterised fungal biosynthetic genes: clitopilene (FunBGCs)

Organism: Clitopilus passeckerianus DSM 1602

Genes, in cluster order
- CpTS1 (XBY87421.1; 333 aa, +): terpene synthase CpTS1

References: PMID 38904208